O-Phospho-D-serine
KEGG compound C02532
Also called: D-O-Phosphoserine

[Properties]
- Formula: C3H8NO6P
- Exact mass: 185.0089
- Mol weight: 185.07

[Reactions]
- O-Phospho-D-serine + H2O <=> D-Serine + Orthophosphate (R02853, EC 3.1.3.3)

[Comment]
- O-phospho-L-serine

[Cross-references]
- PubChem: 5539
- ChEBI: 37713
- J-GLOBAL: J257.488H
